Curated chemical-gene interactions, Comparative Toxicogenomics Database
Organism: Oncorhynchus mykiss

The compound binds to protein:
- ESR1 (PMID 11162928)

The compound results in increased activity of protein:
- ESR1 (PMID 11331656)

Compound: zearalenol (MeSH C029659)
